Curated chemical-gene interactions, Comparative Toxicogenomics Database
Organism: Cavia porcellus

The compound binds to protein:
- HTR1B (PMID 11888550)

Effects on cell and tissue processes:
- the compound inhibits the reaction [Serotonin results in increased negative regulation of colon smooth muscle contraction], in Colon (PMID 7556392)

Compound: Methysergide (MeSH D008784)
